Fluorescent Dyes
Macaca fascicularis, Comparative Toxicogenomics Database, MeSH D005456

Effects on cell and tissue processes:
- [bis(4-nitrophenyl)phosphate results in decreased chlorinated hydrocarbon catabolic process] which results in decreased hydrolysis of Fluorescent Dyes, in Microsomes, Liver (PMID 28647665)
- [Loperamide results in decreased chlorinated hydrocarbon catabolic process] which results in decreased hydrolysis of Fluorescent Dyes, in Microsomes, Liver (PMID 28647665)
